Organism: Bacillus subtilis 168
Source: SubtiWiki

Genes in order:
1. acsA (BSU_29680): acetyl-CoA synthetase)
2. ytzK (BSU_29679): unknown
3. tyrS (BSU_29670): tyrosyl-tRNA synthetase (major)

Repressed by: ccpA, codY
Sigma factor: sigA

Operon: acsA to tyrS operon
